5-hydroxymethylfurfural + O2 = 2,5-diformylfuran + H2O2
Rhea reaction RHEA:43504

Left side:
- 5-hydroxymethylfurfural: CHEBI:412516; formula C6H6O3, charge 0; SMILES O=Cc1ccc(CO)o1
- O2 [dioxygen]: CHEBI:15379; formula O2, charge 0; SMILES O=O
Right side:
- 2,5-diformylfuran: CHEBI:83385; formula C6H4O3, charge 0; SMILES O=Cc1ccc(C=O)o1
- H2O2 [hydrogen peroxide]: CHEBI:16240; formula H2O2, charge 0; SMILES OO
Reaction SMILES (left to right): [H]C(=O)C1=CC=C(CO)O1.O=O>>[H]C(=O)C1=CC=C(C([H])=O)O1.[H]OO[H]
Status: approved, chemically balanced.
Gene Ontology function: GO:0047639 alcohol oxidase activity
Cross-references: MetaCyc RXN-13090; KEGG R10853
Comment: RHEA:43504 part of RHEA:32683.
Specific form of: a primary alcohol + O2 = an aldehyde + H2O2 (RHEA:19829)

Literature: PMID:24802551, PMID:24271187
